MNXR117678: reaction in the MetaNetX namespace

Reaction: 2 a reduced ferredoxin [iron-sulfur] cluster (MNXM169) + H(+) (MNXM1) + pentalen-13-al (MNXM733307) + O2 (MNXM735438) = 2 an oxidized ferredoxin [iron-sulfur] cluster (MNXM178) + 1-deoxypentalenate (MNXM7995) + H2O (WATER)
Mass and charge balanced.
Compounds:
- a reduced ferredoxin [iron-sulfur] cluster (MNXM169; metacycM:Reduced-ferredoxins), Fe2S2*8, charge 1, SMILES [*][*][Fe+2]1([*][*])[S-2][Fe+3]([*][*])([*][*])[S-2]1
- H(+) (MNXM1; mnx:PROTON), H, charge 1, SMILES [H+]
- pentalen-13-al (MNXM733307; chebi:63244), C15H22O, charge 0, SMILES C[C@@H]1CC[C@H]2C(C=O)=C[C@@H]3CC(C)(C)C[C@@]132
- O2 (MNXM735438; chebi:15379), O2, charge 0, SMILES O=O
- an oxidized ferredoxin [iron-sulfur] cluster (MNXM178; metacycM:Oxidized-ferredoxins), Fe2S2*8, charge 2, SMILES [*][*][Fe+3]1([*][*])[S-2][Fe+3]([*][*])([*][*])[S-2]1
- 1-deoxypentalenate (MNXM7995; chebi:68650), C15H21O2, charge -1, SMILES C[C@@H]1CC[C@H]2C(C(=O)[O-])=C[C@@H]3CC(C)(C)C[C@@]132
- H2O (WATER; mnx:WATER), H2O, charge 0, SMILES [H]O[H]
EC numbers: 1.14.15

The same reaction in each source database:
- MetaCyc RXN-12652: pentalen-13-al + 2 a reduced ferredoxin [iron-sulfur] cluster + dioxygen + H+ => 1-deoxypentalenate + 2 an oxidized ferredoxin [iron-sulfur] cluster + H2O
